4alpha-carboxy-5alpha-cholest-7-en-3beta-ol (cpd38755) in ModelSEED biochemistry

formula C28H45O3, charge -1; SMILES CC(C)CCC[C@@H](C)[C@H]1CC[C@H]2C3=CC[C@H]4[C@H](C(=O)[O-])[C@@H](O)CC[C@]4(C)C3CC[C@]12C; InChIKey FXBZYWGMTFSORP-DWAJTJKJSA-M

Synonyms: 3beta-hydroxy-5alpha-cholest-7-ene-4alpha-carboxylate

ChEBI 145943

Formed in:
- O2 + H+ + 4alpha-formyl-5alpha-cholest-7-en-3beta-ol + 2 Fe(II)-[cytochrome b5] <=> H2O + 4alpha-carboxy-5alpha-cholest-7-en-3beta-ol + 2 Fe(III)-[cytochrome b5] (rxn55324)
- 3 O2 + 5 H+ + Lophenol + 6 Fe(II)-[cytochrome b5] <=> 4 H2O + 4alpha-carboxy-5alpha-cholest-7-en-3beta-ol + 6 Fe(III)-[cytochrome b5] (rxn55325)